S-(1-hydroxy-2-oxoethyl)-L-cysteinyl-[protein] (cpd42783) in ModelSEED biochemistry

Formed in:
- Glyoxal + L-cysteinyl-[protein] <=> S-(1-hydroxy-2-oxoethyl)-L-cysteinyl-[protein] (rxn54244)
Consumed in:
- H2O + S-(1-hydroxy-2-oxoethyl)-L-cysteinyl-[protein] <=> H+ + Glycolate + L-cysteinyl-[protein] (rxn54241)